# Cation-dependent mannose-6-phosphate receptor (gene M6PR, UniProt P20645, HMDBP01753, locus 12p13); also called 46 kDa mannose 6-phosphate receptor, CD Man-6-P receptor, CD-MPR, MPR 46

Organism: Homo sapiens
Type: enzyme
Location: Single-pass type I membrane protein; Lysosome membrane
General function: Involved in protein binding
Specific function: Transport of phosphorylated lysosomal enzymes from the Golgi complex and the cell surface to lysosomes. Lysosomal enzymes bearing phosphomannosyl residues bind specifically to mannose-6- phosphate receptors in the Golgi apparatus and the resulting receptor-ligand complex is transported to an acidic prelyosomal compartment where the low pH mediates the dissociation of the complex

## Associated metabolites
Mannose 6-phosphate

## Gene Ontology
Component: vacuole; lytic vacuole; integral to membrane; intrinsic to membrane; membrane part; intracellular membrane-bounded organelle; membrane-bounded organelle; organelle; cell part
Function: mannose binding; monosaccharide binding; mannose transmembrane transporter activity; hexose transmembrane transporter activity; monosaccharide transmembrane transporter activity; carbohydrate transmembrane transporter activity; sugar transmembrane transporter activity; substrate-specific transmembrane transporter activity; binding; protein binding; transporter activity; carbohydrate binding; sugar binding; transmembrane transporter activity
Process: mannose transport; hexose transport; monosaccharide transport; carbohydrate transport; establishment of localization; transport

## References
PMID 19159218, PMID 14702039, PMID 15489334, PMID 18669648, PMID 2441386, PMID 1849818, PMID 11387475, PMID 11886874